CARD14 (caspase recruitment domain family, member 14)
Signalling relations curated in SPIKE. Organism: Homo sapiens.

- Interacts with: TRIP13 (IP) [PMID 16189514]